OR2L3 (olfactory receptor, family 2, subfamily L, member 3)
Signalling relations curated in SPIKE. Organism: Homo sapiens.

- Member of: Olfactory receptors-F2 (family)